Reaction: N-[(R)-3-Hydroxybutyryl]-L-glutamyl-L-leucyl-D-leucyl-L-valyl-6-aminohexanyl-L-leucyl-N-acetylcysteamine thioester <-> H2O + N-Acetylcysteamine + Surfactin containing 6-Aminohexanoic acid (5/6) (SABIO-RK)
MetaNetX Reaction: MNXR132365

Bacillus subtilis: Thiolester hydrolases (EC 3.1.2), srfAD (Q08788). Source: Characterization of the surfactin synthetase C-terminal thioesterase domain as a cyclic depsipeptide synthase (PMID 12416979).
  N-[(R)-3-Hydroxybutyryl]-L-glutamyl-L-leucyl-D-leucyl-L-valyl-6-aminohexanyl-L-leucyl-N-acetylcysteamine thioester => H2O + N-Acetylcysteamine + Surfactin containing 6-Aminohexanoic acid (5/6)